Source: MetaCyc pathway diagram

Processes:
1. ATP + tRNAAsn + asp => AMP + an L-aspartyl-[tRNAAsn] + diphosphate
   catalysed by: AspRS2
2. gln + H2O + ATP + an L-aspartyl-[tRNAAsn] => H+ + ADP + phosphate + glu + an L-asparaginyl-[tRNAAsn]
   catalysed by: aspartyl-tRNAAsn amidotransferase [multifunctional] (GatC, GatA, GatB); glutamyl-tRNA(Gln) amidotransferase (GatA, GatC, GatB)

The pathway described above is: L-asparagine biosynthesis III (tRNA-dependent)

Identifier: PWY490-4
